Organism: Methylobacterium sp. (strain 4-46)

Member: Coenzyme PQQ synthesis protein B, gene pqqB (M446_5765), UniProt B0UE10
  Function: May be involved in the transport of PQQ or its precursor to the periplasm.
  Evidence for the pathway: by sequence model
Member: PqqA peptide cyclase, gene pqqE (M446_5768), UniProt B0UE13, EC 1.21.98.4
  [PQQ precursor protein] + S-adenosyl-L-methionine = E-Y cross-linked-[PQQ precursor protein] + 5'-deoxyadenosine + L-methionine + H(+) [RHEA:56836]
  Cofactors: [4Fe-4S] cluster
  Function: Catalyzes the cross-linking of a glutamate residue and a tyrosine residue in the PqqA protein as part of the biosynthesis of pyrroloquinoline quinone (PQQ).
  Evidence for the pathway: by sequence model

Pathway: pyrroloquinoline quinone biosynthesis (cofactor biosynthesis) in Methylobacterium sp. (strain 4-46).
